# PCDHB16
Organism: Homo sapiens
Protein name: Protocadherin beta-16

Receptors in cell-cell communication lists:
- PCDHB16 (Protocadherin beta-16): listed by CellChatDB v2, ConnectomeDB2025; PCDH signalling; cell-cell contact; inferred from the human pair; PMID 35253643, 32694982, 25171406
- PCDHA4 (Protocadherin alpha-4): listed by NicheNet v1; predicted